Potentially novel olfactory signal pathway existing in AWC olfactory neurons
The Signaling Pathway of Caenorhabditis elegans Mediates Chemotaxis Response to the Attractant 2-Heptanone in a Trojan Horse-like Pathogenesis. Chunmei Zhang, et al. J Biol Chem. 2016 Nov 4;291(45):23618-23627. PMC5095415, F7

A potentially novel olfactory signal pathway existing in AWC olfactory neurons. The pathway of sensing 2-heptanone was affected by genes located on the PLC and cGMP pathways. Between them, the genes in the PLC pathway, such as phospholipase C of plc-1and egl-8, calcium channel of cmk-1and cal-1, were expected to be responsible for transducing the specific olfactory signals of 2-heptatone. However, the genes of cGMP pathway seemed to play more important roles in maintaining str-2 expression to influence the olfactory signal transduction.

Automatic matches of the figure's words to Caenorhabditis elegans gene names (unchecked): str-2, odr-1, daf-11, tax-2, tax-4, egl-30, gpa-3, cal-1, plc-1, egl-8, cmk-1
